Organism: Bos taurus
Type: enzyme
General function: Transcription

Associated metabolites
NAD; Zinc

Protein: SIRT6 protein (gene SIRT6, UniProt A5D7K6, BMDBP02254)